Pathway figure: Erythropoietin and its derivatives: from tissue protection to immune regulation
Paper: Erythropoietin and its derivatives: from tissue protection to immune regulation. Bo Peng, et al. Cell Death Dis. 2020 Feb;11(2):79. PMC6997384, F2
Candidate Homo sapiens genes, from OCR of the figure and alias matching: TLR4, TLR9, EPO, CD86, TLR2, TPR, MYD88, IRAK1, JAK2, TRAF6, IL1B, SOCS1, STAT3

Caption: EPO binds TPR and then activates Jak2/STAT-3/SOCS1 pathway. SOCS1 inhibits LPS signaling cascade. In addition, EPO can decrease the expression of MHC-II and costimulatory molecules. EPO erythropoietin, TPR tissue-protective receptor, HO-1 heme oxygenase-1, MHC-II major histocompatibility complex class II.
